DasR regulon
Arthrobacter chlorophenolicus A6, RegPrecise 3

Biological process: N-acetylglucosamine utilization
Effector: Glucosamine-6-phosphate
Regulator family: GntR/Others
Regulator locus tag: Achl_1950
Regulog: DasR - Micrococcineae
Regulator type: Transcription factor
Regulation mode: repressor
Size: 2 genes in 2 operons
Method: comparative genomics reconstruction; positions are relative to the first gene's start codon

Regulated operons:
- ptsH. Site: TCAGGTCTAGACCAGC at -127 (score 4.9). Genes: ptsH (Achl_1951): Phosphotransferase system, phosphocarrier protein HPr.
- dasR. Site: GCTGGTCTAGACCTGA at -56 (score 4.9). Genes: dasR (Achl_1950): Transcriptional regulator of N-Acetylglucosamine utilization, GntR family.
